Organism: Jannaschia sp. (strain CCS1)

Sub-pathway: pyridoxine 5'-phosphate from D-erythrose 4-phosphate
Step 5 of 5: Pyridoxine 5'-phosphate synthase, gene pdxJ (Jann_0516), UniProt Q28V29, EC 2.6.99.2
  3-amino-2-oxopropyl phosphate + 1-deoxy-D-xylulose 5-phosphate = pyridoxine 5'-phosphate + phosphate + 2 H2O + H(+) [RHEA:15265]
  Location: Cytoplasm
  Function: Catalyzes the complicated ring closure reaction between the two acyclic compounds 1-deoxy-D-xylulose-5-phosphate (DXP) and 3-amino-2-oxopropyl phosphate (1-amino-acetone-3-phosphate or AAP) to form pyridoxine 5'-phosphate (PNP) and inorganic phosphate.
  Evidence for the pathway: by sequence model

Pathway: pyridoxine 5'-phosphate biosynthesis (cofactor biosynthesis) in Jannaschia sp. (strain CCS1).
